Reaction: S-Adenosyl-L-methionine + tRNA(Ser)(GCU)-cytosine <-> S-Adenosyl-L-homocysteine + tRNA(Ser)(GCU)-5-methylcytosine (SABIO-RK)

Pyrococcus horikoshii: Methyltransferases (EC 2.1.1), PH1991 (O57712). Source: Archaeal NSUN6 catalyzes m5C72 modification on a wide-range of specific tRNAs (PMID 30541086).
  - tRNA(Ser)(GCU)-cytosine + S-Adenosyl-L-methionine => tRNA(Ser)(GCU)-5-methylcytosine + S-Adenosyl-L-homocysteine